Caption: Part of the carotenoid biosynthetic pathway related to carotene metabolism including corresponding genes (in green boxes) redrawn according to [].
Paper: Mutation Associated with Orange Fruit Color Increases Concentrations of β-Carotene in a Sweet Pepper Variety (Capsicum annuum L.). Nasya Tomlekova, et al. Foods. 2021 Jun;10(6):1225. PMC8227262, F7
Pathway figure: Mutation Associated with Orange Fruit Color Increases Concentrations of Beta-Carotene in a Sweet Pepper Variety (Capsicum annuum L.)
